Signaling pathways linked to Insulin/IGF signaling in PDAC
Insulin/IGF-driven cancer cell-stroma crosstalk as a novel therapeutic target in pancreatic cancer. Ayse Ceren Mutgan, et al. Mol Cancer. 2018;17:66. PMC5824531, Fig. 1

Overview of the intracellular signaling pathways that are linked to Insulin/IGF signaling in PDAC. Insulin, IGF-1 and IGF-2 can bind to IRs (IR-A and IR-B), IGF-1R and IR/IGF-1R hybrid receptors. Homodimer IR-A receptor has higher binding affinity to IGFs compared to the homodimer IR-B receptor. IGF-1R has binding affinity to IGF-1, IGF-2 and insulin. IGF-1 is the dominant ligand of IGF-1R. Insulin has a stronger binding affinity to IGF-1R compared to IGF-2. IGF-2R has binding affinity only for IGF-2. IGF-1R can form hybrid receptor with either IR-A or IR-B. Hybrid receptors have higher affinity to IGF-1 and IGF-2 ligands compared to the insulin. Thus, IGF-2R can decrease the bioavailability of IGF-2 in the circulation and attenuates insulin/IGF signaling axis by clearance of the circulating IGF-2. When insulin and IGFs that are free from IGFBPs bind to IR, IGF-1R or IR/IGF-1R hybrid receptors, these receptors are autophoshorylated. Depending on the expression level of the receptors in different tissues, autophosphorylation of these receptors activates different signaling pathways. Autophosphorylation of these tyrosine kinase receptors phosphorylates adaptor proteins such as insulin receptor substrate (IRS) and Shc. IRS phosphorylation initiates phosphatidylinositol-3-kinase (PI3K)-Protein Kinase B (PKB)/AKT pathway. On the other hand, binding of adaptor proteins such as Shc to the phosphorylated receptors or to the IRS initiates mitogen activated protein kinase (Ras-MAPK) signaling pathway. To activate the PI3K-PKB/AKT pathway, the second messenger PIP3 should be generated by adding a phosphate group to PIP2. Phosphorylation of PIP2 to PIP3 is reversible, and dephosphorylation of PIP3 is regulated by the tumor suppressor PTEN. Membrane bound PIP3 triggers activation of the PDK1 protein, which phosphorylates AKT. To be fully activated, AKT should be phosphorylated not only by PDK1 but also by mTORC2. Activation of AKT induces many different effects such as recruitment of glucose transporters to the membrane, glycogen synthesis, lipid synthesis, protein synthesis, metabolism, cell survival and apoptosis. Activation of the Ras-MAPK signaling pathway is the second pivotal role of insulin/IGF signaling axis. To activate Ras-MAPK signaling pathway, first the adaptor proteins should bind to other adaptor proteins to activate guanine nucleotide exchange factor (GEF) of Ras. Conversion of Ras-GDP to Ras-GTP by GEF activates Ras protein. Activation of Ras leads to the induction of MAPK signaling cascade that regulates cell proliferation

Possible Homo sapiens genes, matched automatically to the figure's text: IGF2, IGF1R, PDK1, PTEN, TBC1D1, BAD, BCL2, TBC1D4, FOXO1
